cdon (ZFIN:ZDB-GENE-021115-4)
Organism: Danio rerio
Type: Gene Ontology causal activity model

Annotated activities:
- cdon acts causally upstream of or within negative regulation of smoothened signaling pathway [mutant phenotype: PMID 25001599]